Published model iCB925: Oxidative Phosphorylation
Organism: an organism that the file does not name
4 reactions and 8 genes.
The model file names no subsystems; reactions are grouped by the subsystem or pathway that their identifiers have in BiGG, VMH, KEGG or MetaCyc, so a group may be only a fragment of its pathway.

1. Thioredoxin reductase (NADPH) (TRDR), EC 1.6.4.5, 1.8.1.9
   h + nadph + trdox → nadp + trdrd  (cytoplasm)
   Genes: Cbei_2681 or Cbei_3328 or Cbei_0778 or Cbei_0124

2. Fumarate reductase (FRD7)
   fum + q8h2 → q8 + succ  (cytoplasm)
   Genes: Cbei_0793

3. Glycerol-3-phosphate dehydrogenase (ubiquinone-8) (G3PD5)
   glyc3p + q8 → dhap + q8h2  (cytoplasm)
   Genes: Cbei_4508

4. NADH dehydrogenase (ubiquinone-8 & 3 protons) (NADH16), EC 1.6.5.3
   2 h + 2 nadh + 2 q8 → 2 nad + 2 q8h2  (cytoplasm)
   Genes: Cbei_2994 or Cbei_4112

Genes: Cbei_0793, Cbei_4508, Cbei_2994, Cbei_4112, Cbei_2681, Cbei_3328, Cbei_0778, Cbei_0124